Vinblastine sulfate (JP18/USP)
KEGG drug D01068
Also called: Exal (TN); Velban (TN)

Properties
* Formula: C46H58N4O9. H2SO4
* Exact mass: 908.3878
* Mol weight: 909.05
* Source: Catharanthus roseus

Efficacy
* Antineoplastic, Tubulin polymerization inhibitor

Diseases
* Hodgkin's disease
* Mycosis fungoides
* Carcinoma of the testis
* Kaposi's sarcoma
* Letterer-Siwe disease
* Choriocarcinoma
* Carcinoma of the breast

Pathways of the targets
* Gap junction (hsa04540)

Metabolism
* Enzyme: CYP3A4

Class
* Antineoplastic
* DG01965  Vinca alkaloid antineoplastic
* Metabolizing enzyme substrate
* DG01633  CYP3A/CYP3A4 substrate
* DG02913  CYP3A4 substrate

Classification
* Anatomical Therapeutic Chemical (ATC) classification > L ANTINEOPLASTIC AND IMMUNOMODULATING AGENTS > L01 ANTINEOPLASTIC AGENTS > L01C PLANT ALKALOIDS AND OTHER NATURAL PRODUCTS > L01CA Vinca alkaloids and analogues > L01CA01 Vinblastine
* Therapeutic category of drugs in Japan > 4  Agents affecting cellular function > 42  Antineoplastics > 424  Plant extract preparations > 4240  Plant extract preparations
* Drug groups > Antineoplastic > DG01965  Vinca alkaloid antineoplastic > DG00689  Vinblastine
* Drug groups > Metabolizing enzyme substrate > DG01633  CYP3A/CYP3A4 substrate > DG02913  CYP3A4 substrate > DG00689  Vinblastine
* Target-based classification of drugs > Not elsewhere classified > Cellular process > Cytoskeleton > TUBB
* Drugs listed in the Japanese Pharmacopoeia > Chemicals
* Drug metabolizing enzymes and transporters [br08309.html] > Drug metabolizing enzymes

Comment
* Vinca alkaloid
* Same as: C11626
* Therapeutic category: 4240
* ATC code: L01CA01
* Chemical structure group: DG00689
* Product (DG00689): D01068<JP/US>

Cross-references
* CAS: 143-67-9
* PubChem: 7848131
* LigandBox: D01068
* NIKKAJI: J524.971F
